Levonorgestrel
organism not stated, Comparative Toxicogenomics Database, MeSH D016912

Levonorgestrel results in increased activity of protein:
- ESR2 (PMID 10836199)
